Subunit: ALG14
Organism: Homo sapiens

Complexes listed under this subunit:
1. UDP-N-acetylglucosamine transferase complex: ALG14, ALG13 [Compleat, KEGG-MEDICUS; PMID 16100113]